MNXR187793: reaction in the MetaNetX namespace

Reaction: a 1-linoleoyl 2-acyl-sn-glycerol 3-phosphate + 2 Oxidized-ferredoxins + 2 H2O = a 1-(9Z-octadecenoyl)-2-acyl-sn-glycero-3-phosphate + 2 Reduced-ferredoxins + O2
Not balanced or not checked.
Compounds:
- a 1-linoleoyl 2-acyl-sn-glycerol 3-phosphate (MNXM147399; metacycM:1-Linoleoyl-L-Phosphatidate), C22H36O8P*, charge -2, SMILES [*]C(=O)O[C@H](COC(=O)CCCCCCC/C=C\C/C=C\CCCCC)COP(=O)([O-])[O-]
- Oxidized-ferredoxins (MNXM588581; seedM:cpd27757), Fe2S2*8, charge 6, SMILES [*][*][Fe+3]1([*][*])S[Fe+3]([*][*])([*][*])S1
- H2O (WATER; mnx:WATER), H2O, charge 0, SMILES [H]O[H]
- a 1-(9Z-octadecenoyl)-2-acyl-sn-glycero-3-phosphate (MNXM147914; chebi:145397), C22H38O8P*, charge -2, SMILES [*]C(=O)O[C@H](COC(=O)CCCCCCC/C=C\CCCCCCCC)COP(=O)([O-])[O-]
- Reduced-ferredoxins (MNXM681091; seedM:cpd28082), Fe2S2*8, charge 5, SMILES [*][*][Fe+2]1([*][*])S[Fe+3]([*][*])([*][*])S1
- O2 (MNXM735438; chebi:15379), O2, charge 0, SMILES O=O

The same reaction in each source database:
- ModelSEED rxn48066: O2 + 2 H+ + 2 Reduced-ferredoxins + 1-Oleoyl-L-Phosphatidate = 2 H2O + 2 Oxidized-ferredoxins + 1-Linoleoyl-L-Phosphatidate
